VPS75 (SGD:S000005190)
GO-CAM causal activity model. Organism: Saccharomyces cerevisiae S288C.

Annotated activities:
- VPS75 has H3-H4 histone complex chaperone activity [direct assay: PMID 21329878]
- VPS75 has acetyltransferase activator activity [mutant phenotype: PMID 19172749]
- VPS75 has histone binding; input HHT1 [physical interaction: PMID 17344218]
- VPS75 has histone binding; input HHT2 [physical interaction: PMID 17344218]
- VPS75 has histone binding; input HHF1 [physical interaction: PMID 17344218]
- VPS75 has histone binding; input HHF2 [physical interaction: PMID 17344218]
- VPS75 has histone binding [direct assay: PMID 17344218]
- VPS75 acts in nucleosome assembly [direct assay: PMID 17344218]
- VPS75 acts in double-strand break repair via nonhomologous end joining [physical interaction: PMID 18036332]
Other statements:
- VPS75 (located in chromatin) [direct assay: PMID 17344218]
- VPS75 (located in cytosol) [direct assay: PMID 22932476]
- VPS75 (located in nucleus) [direct assay: PMID 22932476]